# Methysergide (USAN/INN)
KEGG drug D02357

## Properties
- Formula: C21H27N3O2
- Exact mass: 353.2103
- Mol weight: 353.46

## Efficacy
- Antimigraine, Vasoconstrictor, Serotonin receptor agonist/antagonist

## Targets
- HTR1A
- HTR2
- HTR7

## Pathways of the targets
- Neuroactive ligand-receptor interaction (hsa04080)
- Serotonergic synapse (hsa04726)

## Class
- Neuropsychiatric agent
- DG01483  5-HT1A-receptor agonist
- DG01964  Ergot alkaloid
- DG01982  Antimigraine, ergot alkaloid
- Analgesic
- DG01484  5-HT1B-receptor agonist
- DG01485  5-HT1D-receptor agonist
- DG01518  5-HT1B/1D-receptor agonist

## Classification
- Anatomical Therapeutic Chemical (ATC) classification > N NERVOUS SYSTEM > N02 ANALGESICS > N02C ANTIMIGRAINE PREPARATIONS > N02CA Ergot alkaloids > N02CA04 Methysergide
- Drug groups > Neuropsychiatric agent > DG01483  5-HT1A-receptor agonist > DG00835  Methysergide
- Drug groups > Neuropsychiatric agent > DG01964  Ergot alkaloid > DG01982  Antimigraine, ergot alkaloid > DG00835  Methysergide
- Drug groups > Analgesic > DG01484  5-HT1B-receptor agonist > DG00835  Methysergide
- Drug groups > Analgesic > DG01485  5-HT1D-receptor agonist > DG00835  Methysergide
- Drug groups > Analgesic > DG01518  5-HT1B/1D-receptor agonist > DG00835  Methysergide
- Target-based classification of drugs > G Protein-coupled receptors > Rhodopsin family > Serotonin > HTR1A
- Target-based classification of drugs > G Protein-coupled receptors > Rhodopsin family > Serotonin > HTR2
- Target-based classification of drugs > G Protein-coupled receptors > Rhodopsin family > Serotonin > HTR7

## Comment
- Ergot alkaloid
- Same as: C07199
- ATC code: N02CA04
- Chemical structure group: DG00835

## Cross-references
- CAS: 361-37-5
- PubChem: 7849416
- ChEBI: 584020
- PDB-CCD: H8J[PDBj]
- LigandBox: D02357
- J-GLOBAL: J76.430B
